APC/C-CDC20 (Activated APC/C (complexed with the cdc20 activator))
Signalling relations curated in SPIKE. Organism: Homo sapiens.

Complex with members: APC/C, CDC20
Upstream: MAD2L1 inhibits (-) APC/C-CDC20 by physical interaction, acting on ANAPC7 [Eldridge 2006, PMID 16439210]
Upstream: FBXO5 inhibits (-) APC/C-CDC20 by physical interaction, acting on ANAPC11 [Eldridge 2006, PMID 16439210]
Upstream: BUB1 inhibits (-) APC/C-CDC20 by phosphorylation, acting on CDC20 [Tang 2004, PMID 15525512]
Upstream: CycB-Cdc2 activates (+) APC/C-CDC20 by phosphorylation, acting on CDC20 [Castro 2005, PMID 15678131]
Upstream: CycA-Cdk2 inhibits (-) APC/C-CDC20 by phosphorylation, acting on ANAPC11 [Lindqvist 2009, PMID 19364923]
Upstream: RASSF1 inhibits (-) APC/C-CDC20 by physical interaction, acting on CDC20 [Song 2009, PMID 19276349]
Downstream: APC/C-CDC20 inhibits (-) AURKB by ubiquitination [Gutierrez 2006, PMID 16647857]
Downstream: APC/C-CDC20 inhibits (-) DTYMK by ubiquitination [Gutierrez 2006, PMID 16647857]
Downstream: APC/C-CDC20 inhibits (-) TK1 by ubiquitination [Gutierrez 2006, PMID 16647857]
Downstream: APC/C-CDC20 inhibits (-) GMNN by ubiquitination [Diffley 2004, PMID 15380092]
Downstream: APC/C-CDC20 inhibits (-) CCNA1 by ubiquitination [Wolthuis 2008, PMID 18471975] [Lukas 2004, PMID 15577895]
Downstream: APC/C-CDC20 inhibits (-) CCNA2 by ubiquitination [Gutierrez 2006, PMID 16647857] [Di Fiore 2010, PMID 20733051] [Fung 2005, PMID 16123593]
Downstream: APC/C-CDC20 inhibits (-) PTTG1 by ubiquitination [Castro 2005, PMID 15678131] [Gutierrez 2006, PMID 16647857]
Downstream: APC/C-CDC20 inhibits (-) CycA by ubiquitination [Castro 2005, PMID 15678131]
Downstream: APC/C-CDC20 inhibits (-) Cyclin B [cytosol] by ubiquitination [Castro 2005, PMID 15678131]
Downstream: APC/C-CDC20 inhibits (-) NEK2 by ubiquitination [Castro 2005, PMID 15678131]
Downstream: APC/C-CDC20 inhibits (-) CCNB1 by ubiquitination [Yamamoto 2005, PMID 15733663]